Organism: Sodalis glossinidius (strain morsitans)

Sub-pathway: dimethylallyl diphosphate from (2E)-4-hydroxy-3-methylbutenyl diphosphate
Step 1 of 1: 4-hydroxy-3-methylbut-2-enyl diphosphate reductase, gene ispH (SG0417), UniProt Q2NVY3, EC 1.17.7.4
  isopentenyl diphosphate + 2 oxidized [2Fe-2S]-[ferredoxin] + H2O = (2E)-4-hydroxy-3-methylbut-2-enyl diphosphate + 2 reduced [2Fe-2S]-[ferredoxin] + 2 H(+) [RHEA:24488]
  dimethylallyl diphosphate + 2 oxidized [2Fe-2S]-[ferredoxin] + H2O = (2E)-4-hydroxy-3-methylbut-2-enyl diphosphate + 2 reduced [2Fe-2S]-[ferredoxin] + 2 H(+) [RHEA:24825]
  Cofactors: [4Fe-4S] cluster
  Evidence for the pathway: by sequence model

Pathway: dimethylallyl diphosphate biosynthesis (isoprenoid biosynthesis) in Sodalis glossinidius (strain morsitans).
